A compound

Properties:
  Formula: C21H35N3
  Exact mass: 329.2831
  Mol weight: 329.52

The compound described above: (-)-Jamine
KEGG compound C10768
Also called: Homoormosanine

Cross-references:
  CAS: 10550-80-8
  PubChem: 12951
  KNApSAcK: C00002222
  NIKKAJI: J2.779.652D
